Cetyl alcohol Drug Metabolism Action Pathway (PW146171)

Organism: Homo sapiens
Category: Drug Action

Compounds and other labels in the diagram
Alcohol